Enzyme: 2-acetolactate mutase
EC 5.4.99.3
Class: Isomerases > Intramolecular transferases > Transferring other groups
Systematic name: 2-acetolactate methylmutase
Also called: acetolactate mutase; acetohydroxy acid isomerase

[Reaction]
* 2-acetolactate = 3-hydroxy-3-methyl-2-oxobutanoate

[Reactions in KEGG]
* (S)-2-Aceto-2-hydroxybutanoate <=> (R)-3-Hydroxy-3-methyl-2-oxopentanoate (R05069)
* (S)-2-Acetolactate <=> 3-Hydroxy-3-methyl-2-oxobutanoic acid (R05071)
* 2-Acetolactate <=> 3-Hydroxy-3-methyl-2-oxobutanoic acid (R03052)

[Substrates]
* 2-acetolactate

[Products]
* 3-hydroxy-3-methyl-2-oxobutanoate

[Pathways]
* Valine, leucine and isoleucine biosynthesis (map00290)
* Biosynthesis of secondary metabolites (map01110)

[Comment]
* Requires ascorbic acid; also converts 2-aceto-2-hydroxybutanoate to 3-hydroxy-3-methyl-2-oxopentanoate.

[History]
* EC 5.4.99.3 created 1972

[References]
* Allaudeen HS and Ramakrishnan T. Biosynthesis of isoleucine and valine in Mycobacterium tuberculosis H37 Rv. Arch Biochem Biophys 125:199-209 (1968) PMID:4384955
